Chorismate biosynthesis in Bacillus cereus (strain B4264)

Class: Metabolic intermediate biosynthesis

Sub-pathway: chorismate from D-erythrose 4-phosphate and phosphoenolpyruvate
Step 2 of 7: 3-dehydroquinate synthase, gene aroB (BCB4264_A1573), UniProt B7HHS1, EC 4.2.3.4
  7-phospho-2-dehydro-3-deoxy-D-arabino-heptonate = 3-dehydroquinate + phosphate [RHEA:21968]
  Cofactors: Co(2+), Zn(2+), NAD(+)
  Location: Cytoplasm
  Evidence for the pathway: by sequence model
Step 3 of 7: 3-dehydroquinate dehydratase, gene aroQ (BCB4264_A4309), UniProt B7HB70, EC 4.2.1.10
  3-dehydroquinate = 3-dehydroshikimate + H2O [RHEA:21096]
  Evidence for the pathway: by sequence model
Step 4 of 7: Shikimate dehydrogenase (NADP(+)), gene aroE (BCB4264_A4454), UniProt B7HCW1, EC 1.1.1.25
  shikimate + NADP(+) = 3-dehydroshikimate + NADPH + H(+) [RHEA:17737]
  Evidence for the pathway: by sequence model
Step 6 of 7: 3-phosphoshikimate 1-carboxyvinyltransferase, gene aroA (BCB4264_A2956), UniProt B7H636, EC 2.5.1.19
  3-phosphoshikimate + phosphoenolpyruvate => 5-O-(1-carboxyvinyl)-3-phosphoshikimate + phosphate [RHEA:21256]
  Location: Cytoplasm
  Evidence for the pathway: by sequence model
